# Vesicle-associated membrane protein 4 (gene VAMP4, UniProt O75379, HMDBP08098, locus 1q24-q25); also called VAMP-4

Organism: Homo sapiens
Location: Golgi apparatus; trans-Golgi network membrane; Single-pass type IV membrane protein (Probable)
General function: Involved in vesicle-mediated transport
Specific function: Involved in the pathway that functions to remove an inhibitor (probably synaptotagmin-4) of calcium-triggered exocytosis during the maturation of secretory granules. May be a marker for this sorting pathway that is critical for remodeling the secretory response of granule
Domains: Synaptobrevin (PF00957)

## Associated metabolites
Calcium

## Gene Ontology
Component: cell part; integral to membrane; intrinsic to membrane; membrane part
Process: vesicle-mediated transport; transport; establishment of localization

## References
PMID 15489334, PMID 16710414, PMID 18669648, PMID 18691976, PMID 17081983, PMID 18318008, PMID 9553086